High-throughput cluster 146
Organism: Saccharomyces cerevisiae S288C
Source: YHTP2008, clusters from affinity purification and mass spectrometry

Subunits:
1. MPM1
2. TOM40
3. YME1

Related known complex: TOM - transport across the outer membrane;Yme1 protease complex 